Organism: Homo sapiens
Category: Metabolite Pathway / Physiological

## Description
Neurons are electrically excitable cells that process and transmit information through electrical and chemical signals. A neuron consists of a cell body, branched dendrites to receive sensory information, and a long singular axon to transmit motor information. Signals travel from the axon of one neuron to the dendrite of another via a synapse. Neurons maintain a voltage gradient across their membrane using metabolically driven ion pumps and ion channels for charge-carrying ions, including sodium (Na+), potassium (K+), chloride (Cl−), and calcium (Ca2+). The resting membrane potential (charge) of a neuron is about -70 mV because there is an accumulation of more sodium ions outside the neuron compared to the number of potassium ions inside. If the membrane potential changes by a large enough amount, an electrochemical pulse called an action potential is generated. Stimuli such as pressure, stretch, and chemical transmitters can activate a neuron by causing specific ion-channels to open, changing the membrane potential. During this period, called depolarization, the sodium channels open to allow sodium to rush into the cell which results in the membrane potential to increase. Once the interior of the neuron becomes more positively charged, the sodium channels close and the potassium channels open to allow potassium to move out of the cell to try and restore the resting membrane potential (this stage is called repolarization). There is a period of hyperpolarization after this step because the potassium channels are slow to close, thus allowing more potassium outside the cell than necessary. The resting potential is restored after the sodium-potassium pump works to exchange three sodium ions out per two potassium ions in across the plasma membrane. The action potential travels along the axon and upon reaching the end, causes neurotransmitters such as serotonin, dopamine, or norepinephrine to be released into the synapse. These neurotransmitters diffuse across the synapse and bind to receptors on the target cell, thus propagating the signal.

## Proteins
Sodium/potassium-transporting ATPase subunit alpha-3 (ATP1A3, P13637); Alpha-1A adrenergic receptor (ADRA1A, P35348); Glutamate [NMDA] receptor subunit 3A (GRIN3A, Q8TCU5); Sodium channel subunit beta-1 (SCN1B, Q07699); ATPase, (Na+)/K+ transporting, beta 4 polypeptide (B7ZKV8); Beta-endorphin (POMC, P01203); Sodium channel protein type 10 subunit alpha (SCN10A, Q9Y5Y9); Sodium/potassium-transporting ATPase subunit gamma (FXYD2, P54710); Sodium/potassium-transporting ATPase subunit beta-3 (ATP1B3, P54709); Sodium-dependent noradrenaline transporter (SLC6A2, P23975); Neuroendocrine convertase 2 (PCSK2, P16519); Neuronal acetylcholine receptor subunit alpha-4 (CHRNA4, P43681); Pro-opiomelanocortin (POMC, P01189); D(1A) dopamine receptor (DRD1, P21728); Neuronal acetylcholine receptor subunit beta-2 (CHRNB2, P17787); Sodium-dependent serotonin transporter (SLC6A4, P31645); Sodium/potassium-transporting ATPase subunit beta-1 (ATP1B1, P05026); Sodium/potassium-transporting ATPase subunit beta-2 (ATP1B2, P14415); Sodium/potassium-transporting ATPase subunit alpha-4 (ATP1A4, Q13733); Sodium/potassium-transporting ATPase subunit alpha-1 (ATP1A1, P05023); Voltage-dependent calcium channel subunit alpha-2/delta-2 (CACNA2D2, Q9NY47); Sodium-dependent dopamine transporter (SLC6A3, Q01959); Voltage-dependent P/Q-type calcium channel subunit alpha-1A (CACNA1A, O00555); Mu-type opioid receptor (OPRM1, P35372); Glutamate [NMDA] receptor subunit zeta-1 (GRIN1, Q05586); 5-hydroxytryptamine receptor 1A (HTR1A, P08908); Voltage-dependent L-type calcium channel subunit beta-1 (CACNB1, Q02641); Kv channel-interacting protein 2 (KCNIP2, Q9NS61); Glutamate [NMDA] receptor subunit epsilon-1 (GRIN2A, Q12879); Potassium voltage-gated channel subfamily D member 2 (KCND2, Q9NZV8); Sodium/potassium-transporting ATPase subunit alpha-2 (ATP1A2, P50993)

## Metabolites
Adenosine diphosphate; Adenosine triphosphate; Calcium; Dopamine; Norepinephrine; Phosphate; Potassium; Serotonin; Sodium; Water

## Reactions and transport
1. Transport: Potassium [Cytoplasm] => Potassium [Extracellular Space]; transporter: Nicotinic Acetylcholine Receptor (CHRNB2, CHRNA4), Voltage Gated Potassium Channel (KCND2, KCNIP2)
2. Transport: Sodium [Extracellular Space] => Sodium [Cytoplasm]; transporter: Sodium channel (SCN10A, SCN1B), Nicotinic Acetylcholine Receptor (CHRNB2, CHRNA4)
3. Transport: Calcium [Extracellular Space] => Calcium [Cytoplasm]; transporter: L type Calcium channel (CACNA2D2, CACNB1, CACNA1A), Nicotinic Acetylcholine Receptor (CHRNB2, CHRNA4), Glutamate receptor ionotropic (GRIN3A, GRIN2A, GRIN1)
4. Transport: Norepinephrine => Norepinephrine [Extracellular Space]
5. Transport: Sodium [Extracellular Space] + Norepinephrine [Extracellular Space] => Norepinephrine + Sodium; transporter: Sodium-dependent noradrenaline transporter (SLC6A2)
6. Transport: Serotonin => Serotonin [Extracellular Space]
7. Transport: Sodium [Extracellular Space] + Serotonin [Extracellular Space] => Serotonin + Sodium; transporter: Sodium-dependent serotonin transporter (SLC6A4)
8. Transport: Sodium [Extracellular Space] + Dopamine [Extracellular Space] => Dopamine + Sodium; transporter: Sodium-dependent dopamine transporter (SLC6A3)
9. Transport: Dopamine => Dopamine [Extracellular Space]
10. Adenosine triphosphate [Neuron, Cytoplasm] + Water [Neuron, Cytoplasm] + 3 Sodium [Neuron, Cytoplasm] + 2 Potassium [Neuron, Extracellular Space] => Adenosine diphosphate [Neuron, Cytoplasm] + Phosphate [Neuron, Cytoplasm] + 3 Sodium [Neuron, Extracellular Space] + 2 Potassium [Neuron, Cytoplasm]; catalysed by Sodium/potassium ATPase (ATP1A3, ATP1A2, FXYD2, ATP1B3, ATP1A4, ATP1B2, ATP1B1, ATP1A1) in Cell Membrane; EC 3.6.3.9
11. Pro-opiomelanocortin (POMC) => Beta-endorphin (POMC); catalysed by Neuroendocrine convertase 2 (PCSK2); EC 3.4.21.94
12. Transport: Beta-endorphin (POMC) => Beta-endorphin (POMC) [Extracellular Space]

## Regulation
Activation (+): Norepinephrine activation of Alpha-1A adrenergic receptor; Alpha-1A adrenergic receptor (ADRA1A) [Cell Membrane]; Norepinephrine [Extracellular Space]
Activation (+): Dopamine activation of dopamine receptor; Dopamine [Extracellular Space]; D(1A) dopamine receptor (DRD1) [Cell Membrane]
Activation (+): Beta-Endorphin activation of Mu-Type Receptor; Beta-endorphin (POMC) [Extracellular Space]; Mu-type opioid receptor (OPRM1) [Cell Membrane]
Activation (+): Serotonin activate of 5-hydroxytryptamine receptor 1A; 5-hydroxytryptamine receptor 1A (HTR1A) [Cell Membrane]; Serotonin [Extracellular Space]

## Linked pathways
Beta-Endorphin activation of Mu-Type Receptor; Serotonin activate of 5-hydroxytryptamine receptor 1A; Norepinephrine activation of Alpha-1A adrenergic receptor; Dopamine activation of dopamine receptor

## References
PMID 23584863, PMID 18472347, PMID 20628619, PMID 11176968, PMID 10049321, PMID 8898206, PMID 1385409, PMID 1309651, PMID 7916667, PMID 9880589, PMID 10766861, PMID 10762351, PMID 9839820, PMID 16641997

Pathway: Neuron Function (SMP0000224, PW000222)